Ortholog: ATP-dependent RNA helicase DDX25
KEGG ortholog K18656
Symbol: DDX25, GRTH
EC: 5.6.2.7

Functional classification
- KEGG Orthology (KO) > Brite Hierarchies > Protein families: genetic information processing > Messenger RNA biogenesis
- Enzymes > 5. Isomerases > 5.6  Isomerases altering macromolecular conformation > 5.6.2  Enzymes altering nucleic acid conformation > 5.6.2.7  DEAD-box RNA helicase
- Messenger RNA biogenesis > Eukaryotic type > mRNA surveillance and transport factors > Transport factors > Other transport factors

Genes in model organisms
- Homo sapiens (human): DDX25
- Mus musculus (house mouse): Ddx25
- Rattus norvegicus (rat): Ddx25

Cross-references
- GO: 0003724

References
- Tang PZ et al. A novel gonadotropin-regulated testicular RNA helicase. A new member of the dead-box family. J Biol Chem 274:37932-40 (1999) doi:10.1074/jbc.274.53.37932
